SO1703 regulon
Shewanella sp W3-18-1, RegPrecise 3

Biological process: Multidrug resistance
Regulator family: TetR
Regulator locus tag: Sputw3181_2681
Regulog: SO1703 - Shewanellaceae
Regulator type: Transcription factor
Regulation mode: repressor
Size: 4 genes in 1 operons
Method: comparative genomics reconstruction; positions are relative to the first gene's start codon

Regulated operons:
Operon SO1703-SO1705-SO1706-SO1707
  Site: TATTCATCAGTAGATGAATT at -35 (score 6.5)
  SO1703 (Sputw3181_2681): Transcriptional regulator, TetR family
  SO1705 (Sputw3181_2680): hypothetical HlyD family secretion protein
  SO1706 (Sputw3181_2679): ABC-type multidrug transport system, ATPase component
  SO1707 (Sputw3181_2678): ABC transporter, permease protein, putative
